MIR223 (microRNA 223)
Signalling relations curated in SPIKE. Organism: Homo sapiens.

Upstream: GATA1 inhibits (-) MIR223 by indirect [Fukao 2007, PMID 17482553]
Upstream: SPI1 activates (+) MIR223 by transcription regulation [Fukao 2007, PMID 17482553]
Upstream: NFIA inhibits (-) MIR223 by transcription regulation [Fazi 2005, PMID 16325577]
Upstream: CEBPA activates (+) MIR223 by transcription regulation [Fukao 2007, PMID 17482553] [Fazi 2005, PMID 16325577]
Downstream: MIR223 inhibits (-) RHOB. Luciferase activity assay [Sun 2010, PMID 19850724]
Downstream: MIR223 inhibits (-) MEF2C [Johnnidis 2008, PMID 18278031]
Downstream: MIR223 inhibits (-) IRS1. Western blot [La Rocca 2009, PMID 19502786]
Downstream: MIR223 inhibits (-) LMO2. Luciferase activity assay [Yuan 2009, PMID 19017354] [Felli 2009, PMID 19278969]
Downstream: MIR223 inhibits (-) STMN1. Luciferase activity assay [Wong 2008, PMID 18555017]
Downstream: MIR223 inhibits (-) CHUK by mrna stability [Ma 2011, PMID 21502305] [Li 2010, PMID 20711193]
Downstream: MIR223 inhibits (-) NFIA [Fazi 2005, PMID 16325577]